Organism: Bos taurus

Pathways
Cardiolipin Biosynthesis CL(18:1(9Z)/18:1(9Z)/22:5(4Z,7Z,10Z,13Z,16Z)/22:5(4Z,7Z,10Z,13Z,16Z)) (SMP0079272); Cardiolipin Biosynthesis CL(18:1(9Z)/18:1(9Z)/22:5(4Z,7Z,10Z,13Z,16Z)/22:5(7Z,10Z,13Z,16Z,19Z)) (SMP0079273); Cardiolipin Biosynthesis CL(18:1(9Z)/18:1(9Z)/22:5(4Z,7Z,10Z,13Z,16Z)/22:6(4Z,7Z,10Z,13Z,16Z,19Z)) (SMP0079274); Cardiolipin Biosynthesis CL(18:1(9Z)/18:1(9Z)/22:5(7Z,10Z,13Z,16Z,19Z)/16:0) (SMP0079275); Cardiolipin Biosynthesis CL(18:1(9Z)/18:1(9Z)/22:5(7Z,10Z,13Z,16Z,19Z)/16:1(9Z)) (SMP0079276); Cardiolipin Biosynthesis CL(18:1(9Z)/18:1(9Z)/22:5(7Z,10Z,13Z,16Z,19Z)/18:0) (SMP0079277); Cardiolipin Biosynthesis CL(18:1(9Z)/18:1(9Z)/22:5(7Z,10Z,13Z,16Z,19Z)/18:1(11Z)) (SMP0079278); Cardiolipin Biosynthesis CL(18:1(9Z)/18:1(9Z)/22:5(7Z,10Z,13Z,16Z,19Z)/18:1(9Z)) (SMP0079279); Cardiolipin Biosynthesis CL(18:1(9Z)/18:1(9Z)/22:5(7Z,10Z,13Z,16Z,19Z)/18:2(9Z,12Z)) (SMP0079280); Cardiolipin Biosynthesis CL(18:1(9Z)/18:1(9Z)/22:5(7Z,10Z,13Z,16Z,19Z)/20:4(5Z,8Z,11Z,14Z)) (SMP0079281); Cardiolipin Biosynthesis CL(18:1(9Z)/18:1(9Z)/22:5(7Z,10Z,13Z,16Z,19Z)/22:5(4Z,7Z,10Z,13Z,16Z)) (SMP0079282); Cardiolipin Biosynthesis CL(18:1(9Z)/18:1(9Z)/22:5(7Z,10Z,13Z,16Z,19Z)/22:5(7Z,10Z,13Z,16Z,19Z)) (SMP0079283); Cardiolipin Biosynthesis CL(18:1(9Z)/18:1(9Z)/22:5(7Z,10Z,13Z,16Z,19Z)/22:6(4Z,7Z,10Z,13Z,16Z,19Z)) (SMP0079284); Cardiolipin Biosynthesis CL(18:1(9Z)/18:1(9Z)/22:6(4Z,7Z,10Z,13Z,16Z,19Z)/16:0) (SMP0079285); Cardiolipin Biosynthesis CL(18:1(9Z)/18:1(9Z)/22:6(4Z,7Z,10Z,13Z,16Z,19Z)/16:1(9Z)) (SMP0079286); Cardiolipin Biosynthesis CL(18:1(9Z)/18:1(9Z)/22:6(4Z,7Z,10Z,13Z,16Z,19Z)/18:0) (SMP0079287); Cardiolipin Biosynthesis CL(18:1(9Z)/18:1(9Z)/22:6(4Z,7Z,10Z,13Z,16Z,19Z)/18:1(11Z)) (SMP0079288); Cardiolipin Biosynthesis CL(18:1(9Z)/18:1(9Z)/22:6(4Z,7Z,10Z,13Z,16Z,19Z)/18:1(9Z)) (SMP0079289); Cardiolipin Biosynthesis CL(18:1(9Z)/18:1(9Z)/22:6(4Z,7Z,10Z,13Z,16Z,19Z)/18:2(9Z,12Z)) (SMP0079290); Cardiolipin Biosynthesis CL(18:1(9Z)/18:1(9Z)/22:6(4Z,7Z,10Z,13Z,16Z,19Z)/20:4(5Z,8Z,11Z,14Z)) (SMP0079291); Cardiolipin Biosynthesis CL(18:1(9Z)/18:1(9Z)/22:6(4Z,7Z,10Z,13Z,16Z,19Z)/22:5(4Z,7Z,10Z,13Z,16Z)) (SMP0079292); Cardiolipin Biosynthesis CL(18:1(9Z)/18:1(9Z)/22:6(4Z,7Z,10Z,13Z,16Z,19Z)/22:5(7Z,10Z,13Z,16Z,19Z)) (SMP0079293); Cardiolipin Biosynthesis CL(18:1(9Z)/18:1(9Z)/22:6(4Z,7Z,10Z,13Z,16Z,19Z)/22:6(4Z,7Z,10Z,13Z,16Z,19Z)) (SMP0079294); Cardiolipin Biosynthesis CL(18:1(9Z)/18:2(9Z,12Z)/18:1(9Z)/18:2(9Z,12Z)) (SMP0079295); Cardiolipin Biosynthesis CL(18:1(9Z)/18:2(9Z,12Z)/18:1(9Z)/20:4(5Z,8Z,11Z,14Z)) (SMP0079296); Cardiolipin Biosynthesis CL(18:1(9Z)/18:2(9Z,12Z)/18:1(9Z)/22:5(4Z,7Z,10Z,13Z,16Z)) (SMP0079297); Cardiolipin Biosynthesis CL(18:1(9Z)/18:2(9Z,12Z)/18:1(9Z)/22:5(7Z,10Z,13Z,16Z,19Z)) (SMP0079298); Cardiolipin Biosynthesis CL(18:1(9Z)/18:2(9Z,12Z)/18:1(9Z)/22:6(4Z,7Z,10Z,13Z,16Z,19Z)) (SMP0079299); Cardiolipin Biosynthesis CL(18:1(9Z)/18:2(9Z,12Z)/18:2(9Z,12Z)/16:0) (SMP0079300); Cardiolipin Biosynthesis CL(18:1(9Z)/18:2(9Z,12Z)/18:2(9Z,12Z)/16:1(9Z)) (SMP0079301); Cardiolipin Biosynthesis CL(18:1(9Z)/18:2(9Z,12Z)/18:2(9Z,12Z)/18:0) (SMP0079302); Cardiolipin Biosynthesis CL(18:1(9Z)/18:2(9Z,12Z)/18:2(9Z,12Z)/18:1(11Z)) (SMP0079303); Cardiolipin Biosynthesis CL(18:1(9Z)/18:2(9Z,12Z)/18:2(9Z,12Z)/18:1(9Z)) (SMP0079304); Cardiolipin Biosynthesis CL(18:1(9Z)/18:2(9Z,12Z)/18:2(9Z,12Z)/18:2(9Z,12Z)) (SMP0079305); Cardiolipin Biosynthesis CL(18:1(9Z)/18:2(9Z,12Z)/18:2(9Z,12Z)/20:4(5Z,8Z,11Z,14Z)) (SMP0079306); Cardiolipin Biosynthesis CL(18:1(9Z)/18:2(9Z,12Z)/18:2(9Z,12Z)/22:5(4Z,7Z,10Z,13Z,16Z)) (SMP0079307); Cardiolipin Biosynthesis CL(18:1(9Z)/18:2(9Z,12Z)/18:2(9Z,12Z)/22:5(7Z,10Z,13Z,16Z,19Z)) (SMP0079308); Cardiolipin Biosynthesis CL(18:1(9Z)/18:2(9Z,12Z)/18:2(9Z,12Z)/22:6(4Z,7Z,10Z,13Z,16Z,19Z)) (SMP0079309); Cardiolipin Biosynthesis CL(18:1(9Z)/18:2(9Z,12Z)/20:4(5Z,8Z,11Z,14Z)/18:1(11Z)) (SMP0079310); Cardiolipin Biosynthesis CL(18:1(9Z)/18:2(9Z,12Z)/20:4(5Z,8Z,11Z,14Z)/18:1(9Z)) (SMP0079311); Cardiolipin Biosynthesis CL(18:1(9Z)/18:2(9Z,12Z)/20:4(5Z,8Z,11Z,14Z)/18:2(9Z,12Z)) (SMP0079312); Cardiolipin Biosynthesis CL(18:1(9Z)/18:2(9Z,12Z)/20:4(5Z,8Z,11Z,14Z)/20:4(5Z,8Z,11Z,14Z)) (SMP0079313); Cardiolipin Biosynthesis CL(18:1(9Z)/18:2(9Z,12Z)/22:5(4Z,7Z,10Z,13Z,16Z)/18:1(11Z)) (SMP0079314); Cardiolipin Biosynthesis CL(18:1(9Z)/18:2(9Z,12Z)/22:5(4Z,7Z,10Z,13Z,16Z)/18:1(9Z)) (SMP0079315); Cardiolipin Biosynthesis CL(18:1(9Z)/18:2(9Z,12Z)/22:5(4Z,7Z,10Z,13Z,16Z)/18:2(9Z,12Z)) (SMP0079316); Cardiolipin Biosynthesis CL(18:1(9Z)/18:2(9Z,12Z)/22:5(4Z,7Z,10Z,13Z,16Z)/22:5(4Z,7Z,10Z,13Z,16Z)) (SMP0079317); Cardiolipin Biosynthesis CL(18:1(9Z)/18:2(9Z,12Z)/22:5(4Z,7Z,10Z,13Z,16Z)/22:5(7Z,10Z,13Z,16Z,19Z)) (SMP0079318); Cardiolipin Biosynthesis CL(18:1(9Z)/18:2(9Z,12Z)/22:5(7Z,10Z,13Z,16Z,19Z)/18:1(11Z)) (SMP0079319); Cardiolipin Biosynthesis CL(18:1(9Z)/18:2(9Z,12Z)/22:5(7Z,10Z,13Z,16Z,19Z)/18:1(9Z)) (SMP0079320); Cardiolipin Biosynthesis CL(18:1(9Z)/18:2(9Z,12Z)/22:5(7Z,10Z,13Z,16Z,19Z)/18:2(9Z,12Z)) (SMP0079321); Cardiolipin Biosynthesis CL(18:1(9Z)/18:2(9Z,12Z)/22:5(7Z,10Z,13Z,16Z,19Z)/22:5(4Z,7Z,10Z,13Z,16Z)) (SMP0079322); Cardiolipin Biosynthesis CL(18:1(9Z)/18:2(9Z,12Z)/22:5(7Z,10Z,13Z,16Z,19Z)/22:5(7Z,10Z,13Z,16Z,19Z)) (SMP0079323); Cardiolipin Biosynthesis CL(18:1(9Z)/18:2(9Z,12Z)/22:6(4Z,7Z,10Z,13Z,16Z,19Z)/18:1(11Z)) (SMP0079324); Cardiolipin Biosynthesis CL(18:1(9Z)/18:2(9Z,12Z)/22:6(4Z,7Z,10Z,13Z,16Z,19Z)/18:1(9Z)) (SMP0079325); Cardiolipin Biosynthesis CL(18:1(9Z)/18:2(9Z,12Z)/22:6(4Z,7Z,10Z,13Z,16Z,19Z)/18:2(9Z,12Z)) (SMP0079326); Cardiolipin Biosynthesis CL(18:1(9Z)/18:2(9Z,12Z)/22:6(4Z,7Z,10Z,13Z,16Z,19Z)/22:6(4Z,7Z,10Z,13Z,16Z,19Z)) (SMP0079327); Cardiolipin Biosynthesis CL(18:1(9Z)/20:4(5Z,8Z,11Z,14Z)/18:1(9Z)/20:4(5Z,8Z,11Z,14Z)) (SMP0079328); Cardiolipin Biosynthesis CL(18:1(9Z)/20:4(5Z,8Z,11Z,14Z)/18:1(9Z)/22:5(4Z,7Z,10Z,13Z,16Z)) (SMP0079329); Cardiolipin Biosynthesis CL(18:1(9Z)/20:4(5Z,8Z,11Z,14Z)/18:1(9Z)/22:5(7Z,10Z,13Z,16Z,19Z)) (SMP0079330); Cardiolipin Biosynthesis CL(18:1(9Z)/20:4(5Z,8Z,11Z,14Z)/18:1(9Z)/22:6(4Z,7Z,10Z,13Z,16Z,19Z)) (SMP0079331); Cardiolipin Biosynthesis CL(18:1(9Z)/20:4(5Z,8Z,11Z,14Z)/18:2(9Z,12Z)/18:1(11Z)) (SMP0079332); Cardiolipin Biosynthesis CL(18:1(9Z)/20:4(5Z,8Z,11Z,14Z)/18:2(9Z,12Z)/18:1(9Z)) (SMP0079333); Cardiolipin Biosynthesis CL(18:1(9Z)/20:4(5Z,8Z,11Z,14Z)/18:2(9Z,12Z)/18:2(9Z,12Z)) (SMP0079334); Cardiolipin Biosynthesis CL(18:1(9Z)/20:4(5Z,8Z,11Z,14Z)/18:2(9Z,12Z)/20:4(5Z,8Z,11Z,14Z)) (SMP0079335); Cardiolipin Biosynthesis CL(18:1(9Z)/20:4(5Z,8Z,11Z,14Z)/20:4(5Z,8Z,11Z,14Z)/16:0) (SMP0079336); Cardiolipin Biosynthesis CL(18:1(9Z)/20:4(5Z,8Z,11Z,14Z)/20:4(5Z,8Z,11Z,14Z)/16:1(9Z)) (SMP0079337); Cardiolipin Biosynthesis CL(18:1(9Z)/20:4(5Z,8Z,11Z,14Z)/20:4(5Z,8Z,11Z,14Z)/18:0) (SMP0079338); Cardiolipin Biosynthesis CL(18:1(9Z)/20:4(5Z,8Z,11Z,14Z)/20:4(5Z,8Z,11Z,14Z)/18:1(11Z)) (SMP0079339); Cardiolipin Biosynthesis CL(18:1(9Z)/20:4(5Z,8Z,11Z,14Z)/20:4(5Z,8Z,11Z,14Z)/18:1(9Z)) (SMP0079340); Cardiolipin Biosynthesis CL(18:1(9Z)/20:4(5Z,8Z,11Z,14Z)/20:4(5Z,8Z,11Z,14Z)/18:2(9Z,12Z)) (SMP0079341); Cardiolipin Biosynthesis CL(18:1(9Z)/20:4(5Z,8Z,11Z,14Z)/20:4(5Z,8Z,11Z,14Z)/20:4(5Z,8Z,11Z,14Z)) (SMP0079342); Cardiolipin Biosynthesis CL(18:1(9Z)/20:4(5Z,8Z,11Z,14Z)/20:4(5Z,8Z,11Z,14Z)/22:5(4Z,7Z,10Z,13Z,16Z)) (SMP0079343); Cardiolipin Biosynthesis CL(18:1(9Z)/20:4(5Z,8Z,11Z,14Z)/20:4(5Z,8Z,11Z,14Z)/22:5(7Z,10Z,13Z,16Z,19Z)) (SMP0079344); Cardiolipin Biosynthesis CL(18:1(9Z)/20:4(5Z,8Z,11Z,14Z)/20:4(5Z,8Z,11Z,14Z)/22:6(4Z,7Z,10Z,13Z,16Z,19Z)) (SMP0079345); Cardiolipin Biosynthesis CL(18:1(9Z)/20:4(5Z,8Z,11Z,14Z)/22:5(4Z,7Z,10Z,13Z,16Z)/18:1(11Z)) (SMP0079346); Cardiolipin Biosynthesis CL(18:1(9Z)/20:4(5Z,8Z,11Z,14Z)/22:5(4Z,7Z,10Z,13Z,16Z)/18:1(9Z)) (SMP0079347); Cardiolipin Biosynthesis CL(18:1(9Z)/20:4(5Z,8Z,11Z,14Z)/22:5(4Z,7Z,10Z,13Z,16Z)/20:4(5Z,8Z,11Z,14Z)) (SMP0079348); Cardiolipin Biosynthesis CL(18:1(9Z)/20:4(5Z,8Z,11Z,14Z)/22:5(4Z,7Z,10Z,13Z,16Z)/22:5(4Z,7Z,10Z,13Z,16Z)) (SMP0079349); Cardiolipin Biosynthesis CL(18:1(9Z)/20:4(5Z,8Z,11Z,14Z)/22:5(4Z,7Z,10Z,13Z,16Z)/22:5(7Z,10Z,13Z,16Z,19Z)) (SMP0079350); Cardiolipin Biosynthesis CL(18:1(9Z)/20:4(5Z,8Z,11Z,14Z)/22:5(7Z,10Z,13Z,16Z,19Z)/18:1(11Z)) (SMP0079351); Cardiolipin Biosynthesis CL(18:1(9Z)/20:4(5Z,8Z,11Z,14Z)/22:5(7Z,10Z,13Z,16Z,19Z)/18:1(9Z)) (SMP0079352); Cardiolipin Biosynthesis CL(18:1(9Z)/20:4(5Z,8Z,11Z,14Z)/22:5(7Z,10Z,13Z,16Z,19Z)/20:4(5Z,8Z,11Z,14Z)) (SMP0079353); Cardiolipin Biosynthesis CL(18:1(9Z)/20:4(5Z,8Z,11Z,14Z)/22:5(7Z,10Z,13Z,16Z,19Z)/22:5(4Z,7Z,10Z,13Z,16Z)) (SMP0079354); Cardiolipin Biosynthesis CL(18:1(9Z)/20:4(5Z,8Z,11Z,14Z)/22:5(7Z,10Z,13Z,16Z,19Z)/22:5(7Z,10Z,13Z,16Z,19Z)) (SMP0079355); Cardiolipin Biosynthesis CL(18:1(9Z)/20:4(5Z,8Z,11Z,14Z)/22:6(4Z,7Z,10Z,13Z,16Z,19Z)/18:1(11Z)) (SMP0079356); Cardiolipin Biosynthesis CL(18:1(9Z)/20:4(5Z,8Z,11Z,14Z)/22:6(4Z,7Z,10Z,13Z,16Z,19Z)/18:1(9Z)) (SMP0079357); Cardiolipin Biosynthesis CL(18:1(9Z)/20:4(5Z,8Z,11Z,14Z)/22:6(4Z,7Z,10Z,13Z,16Z,19Z)/20:4(5Z,8Z,11Z,14Z)) (SMP0079358); Cardiolipin Biosynthesis CL(18:1(9Z)/20:4(5Z,8Z,11Z,14Z)/22:6(4Z,7Z,10Z,13Z,16Z,19Z)/22:6(4Z,7Z,10Z,13Z,16Z,19Z)) (SMP0079359); Cardiolipin Biosynthesis CL(18:1(9Z)/22:5(4Z,7Z,10Z,13Z,16Z)/18:1(9Z)/22:5(4Z,7Z,10Z,13Z,16Z)) (SMP0079360); Cardiolipin Biosynthesis CL(18:1(9Z)/22:5(4Z,7Z,10Z,13Z,16Z)/18:1(9Z)/22:5(7Z,10Z,13Z,16Z,19Z)) (SMP0079361); Cardiolipin Biosynthesis CL(18:1(9Z)/22:5(4Z,7Z,10Z,13Z,16Z)/18:1(9Z)/22:6(4Z,7Z,10Z,13Z,16Z,19Z)) (SMP0079362); Cardiolipin Biosynthesis CL(18:1(9Z)/22:5(4Z,7Z,10Z,13Z,16Z)/18:2(9Z,12Z)/18:1(11Z)) (SMP0079363); Cardiolipin Biosynthesis CL(18:1(9Z)/22:5(4Z,7Z,10Z,13Z,16Z)/18:2(9Z,12Z)/18:1(9Z)) (SMP0079364); Cardiolipin Biosynthesis CL(18:1(9Z)/22:5(4Z,7Z,10Z,13Z,16Z)/18:2(9Z,12Z)/18:2(9Z,12Z)) (SMP0079365); Cardiolipin Biosynthesis CL(18:1(9Z)/22:5(4Z,7Z,10Z,13Z,16Z)/18:2(9Z,12Z)/22:5(4Z,7Z,10Z,13Z,16Z)) (SMP0079366); Cardiolipin Biosynthesis CL(18:1(9Z)/22:5(4Z,7Z,10Z,13Z,16Z)/18:2(9Z,12Z)/22:5(7Z,10Z,13Z,16Z,19Z)) (SMP0079367); Cardiolipin Biosynthesis CL(18:1(9Z)/22:5(4Z,7Z,10Z,13Z,16Z)/20:4(5Z,8Z,11Z,14Z)/18:1(11Z)) (SMP0079368); Cardiolipin Biosynthesis CL(18:1(9Z)/22:5(4Z,7Z,10Z,13Z,16Z)/20:4(5Z,8Z,11Z,14Z)/18:1(9Z)) (SMP0079369); Cardiolipin Biosynthesis CL(18:1(9Z)/22:5(4Z,7Z,10Z,13Z,16Z)/20:4(5Z,8Z,11Z,14Z)/20:4(5Z,8Z,11Z,14Z)) (SMP0079370); Cardiolipin Biosynthesis CL(18:1(9Z)/22:5(4Z,7Z,10Z,13Z,16Z)/20:4(5Z,8Z,11Z,14Z)/22:5(4Z,7Z,10Z,13Z,16Z)) (SMP0079371); Cardiolipin Biosynthesis CL(18:1(9Z)/22:5(4Z,7Z,10Z,13Z,16Z)/20:4(5Z,8Z,11Z,14Z)/22:5(7Z,10Z,13Z,16Z,19Z)) (SMP0079372); Cardiolipin Biosynthesis CL(18:1(9Z)/22:5(4Z,7Z,10Z,13Z,16Z)/22:5(4Z,7Z,10Z,13Z,16Z)/16:0) (SMP0079373); Cardiolipin Biosynthesis CL(18:1(9Z)/22:5(4Z,7Z,10Z,13Z,16Z)/22:5(4Z,7Z,10Z,13Z,16Z)/16:1(9Z)) (SMP0079374); Cardiolipin Biosynthesis CL(18:1(9Z)/22:5(4Z,7Z,10Z,13Z,16Z)/22:5(4Z,7Z,10Z,13Z,16Z)/18:0) (SMP0079375); Cardiolipin Biosynthesis CL(18:1(9Z)/22:5(4Z,7Z,10Z,13Z,16Z)/22:5(4Z,7Z,10Z,13Z,16Z)/18:1(11Z)) (SMP0079376); Cardiolipin Biosynthesis CL(18:1(9Z)/22:5(4Z,7Z,10Z,13Z,16Z)/22:5(4Z,7Z,10Z,13Z,16Z)/18:1(9Z)) (SMP0079377); Cardiolipin Biosynthesis CL(18:1(9Z)/22:5(4Z,7Z,10Z,13Z,16Z)/22:5(4Z,7Z,10Z,13Z,16Z)/18:2(9Z,12Z)) (SMP0079378); Cardiolipin Biosynthesis CL(18:1(9Z)/22:5(4Z,7Z,10Z,13Z,16Z)/22:5(4Z,7Z,10Z,13Z,16Z)/20:4(5Z,8Z,11Z,14Z)) (SMP0079379); Cardiolipin Biosynthesis CL(18:1(9Z)/22:5(4Z,7Z,10Z,13Z,16Z)/22:5(4Z,7Z,10Z,13Z,16Z)/22:5(4Z,7Z,10Z,13Z,16Z)) (SMP0079380); Cardiolipin Biosynthesis CL(18:1(9Z)/22:5(4Z,7Z,10Z,13Z,16Z)/22:5(4Z,7Z,10Z,13Z,16Z)/22:5(7Z,10Z,13Z,16Z,19Z)) (SMP0079381); Cardiolipin Biosynthesis CL(18:1(9Z)/22:5(4Z,7Z,10Z,13Z,16Z)/22:5(4Z,7Z,10Z,13Z,16Z)/22:6(4Z,7Z,10Z,13Z,16Z,19Z)) (SMP0079382); Cardiolipin Biosynthesis CL(18:1(9Z)/22:5(4Z,7Z,10Z,13Z,16Z)/22:5(7Z,10Z,13Z,16Z,19Z)/16:0) (SMP0079383); Cardiolipin Biosynthesis CL(18:1(9Z)/22:5(4Z,7Z,10Z,13Z,16Z)/22:5(7Z,10Z,13Z,16Z,19Z)/16:1(9Z)) (SMP0079384); Cardiolipin Biosynthesis CL(18:1(9Z)/22:5(4Z,7Z,10Z,13Z,16Z)/22:5(7Z,10Z,13Z,16Z,19Z)/18:0) (SMP0079385); Cardiolipin Biosynthesis CL(18:1(9Z)/22:5(4Z,7Z,10Z,13Z,16Z)/22:5(7Z,10Z,13Z,16Z,19Z)/18:1(11Z)) (SMP0079386); Cardiolipin Biosynthesis CL(18:1(9Z)/22:5(4Z,7Z,10Z,13Z,16Z)/22:5(7Z,10Z,13Z,16Z,19Z)/18:1(9Z)) (SMP0079387); Cardiolipin Biosynthesis CL(18:1(9Z)/22:5(4Z,7Z,10Z,13Z,16Z)/22:5(7Z,10Z,13Z,16Z,19Z)/18:2(9Z,12Z)) (SMP0079388); Cardiolipin Biosynthesis CL(18:1(9Z)/22:5(4Z,7Z,10Z,13Z,16Z)/22:5(7Z,10Z,13Z,16Z,19Z)/20:4(5Z,8Z,11Z,14Z)) (SMP0079389); Cardiolipin Biosynthesis CL(18:1(9Z)/22:5(4Z,7Z,10Z,13Z,16Z)/22:5(7Z,10Z,13Z,16Z,19Z)/22:5(4Z,7Z,10Z,13Z,16Z)) (SMP0079390); Cardiolipin Biosynthesis CL(18:1(9Z)/22:5(4Z,7Z,10Z,13Z,16Z)/22:5(7Z,10Z,13Z,16Z,19Z)/22:5(7Z,10Z,13Z,16Z,19Z)) (SMP0079391); Cardiolipin Biosynthesis CL(18:1(9Z)/22:5(4Z,7Z,10Z,13Z,16Z)/22:5(7Z,10Z,13Z,16Z,19Z)/22:6(4Z,7Z,10Z,13Z,16Z,19Z)) (SMP0079392); Cardiolipin Biosynthesis CL(18:1(9Z)/22:5(4Z,7Z,10Z,13Z,16Z)/22:6(4Z,7Z,10Z,13Z,16Z,19Z)/18:1(11Z)) (SMP0079393); Cardiolipin Biosynthesis CL(18:1(9Z)/22:5(4Z,7Z,10Z,13Z,16Z)/22:6(4Z,7Z,10Z,13Z,16Z,19Z)/18:1(9Z)) (SMP0079394); Cardiolipin Biosynthesis CL(18:1(9Z)/22:5(4Z,7Z,10Z,13Z,16Z)/22:6(4Z,7Z,10Z,13Z,16Z,19Z)/22:5(4Z,7Z,10Z,13Z,16Z)) (SMP0079395); Cardiolipin Biosynthesis CL(18:1(9Z)/22:5(4Z,7Z,10Z,13Z,16Z)/22:6(4Z,7Z,10Z,13Z,16Z,19Z)/22:5(7Z,10Z,13Z,16Z,19Z)) (SMP0079396); Cardiolipin Biosynthesis CL(18:1(9Z)/22:5(4Z,7Z,10Z,13Z,16Z)/22:6(4Z,7Z,10Z,13Z,16Z,19Z)/22:6(4Z,7Z,10Z,13Z,16Z,19Z)) (SMP0079397); Cardiolipin Biosynthesis CL(18:1(9Z)/22:5(7Z,10Z,13Z,16Z,19Z)/18:1(9Z)/22:5(7Z,10Z,13Z,16Z,19Z)) (SMP0079398); Cardiolipin Biosynthesis CL(18:1(9Z)/22:5(7Z,10Z,13Z,16Z,19Z)/18:1(9Z)/22:6(4Z,7Z,10Z,13Z,16Z,19Z)) (SMP0079399); Cardiolipin Biosynthesis CL(18:1(9Z)/22:5(7Z,10Z,13Z,16Z,19Z)/18:2(9Z,12Z)/18:1(11Z)) (SMP0079400); Cardiolipin Biosynthesis CL(18:1(9Z)/22:5(7Z,10Z,13Z,16Z,19Z)/18:2(9Z,12Z)/18:1(9Z)) (SMP0079401); Cardiolipin Biosynthesis CL(18:1(9Z)/22:5(7Z,10Z,13Z,16Z,19Z)/18:2(9Z,12Z)/18:2(9Z,12Z)) (SMP0079402); Cardiolipin Biosynthesis CL(18:1(9Z)/22:5(7Z,10Z,13Z,16Z,19Z)/18:2(9Z,12Z)/22:5(4Z,7Z,10Z,13Z,16Z)) (SMP0079403); Cardiolipin Biosynthesis CL(18:1(9Z)/22:5(7Z,10Z,13Z,16Z,19Z)/18:2(9Z,12Z)/22:5(7Z,10Z,13Z,16Z,19Z)) (SMP0079404); Cardiolipin Biosynthesis CL(18:1(9Z)/22:5(7Z,10Z,13Z,16Z,19Z)/20:4(5Z,8Z,11Z,14Z)/18:1(11Z)) (SMP0079405); Cardiolipin Biosynthesis CL(18:1(9Z)/22:5(7Z,10Z,13Z,16Z,19Z)/20:4(5Z,8Z,11Z,14Z)/18:1(9Z)) (SMP0079406); Cardiolipin Biosynthesis CL(18:1(9Z)/22:5(7Z,10Z,13Z,16Z,19Z)/20:4(5Z,8Z,11Z,14Z)/20:4(5Z,8Z,11Z,14Z)) (SMP0079407); Cardiolipin Biosynthesis CL(18:1(9Z)/22:5(7Z,10Z,13Z,16Z,19Z)/20:4(5Z,8Z,11Z,14Z)/22:5(4Z,7Z,10Z,13Z,16Z)) (SMP0079408); Cardiolipin Biosynthesis CL(18:1(9Z)/22:5(7Z,10Z,13Z,16Z,19Z)/20:4(5Z,8Z,11Z,14Z)/22:5(7Z,10Z,13Z,16Z,19Z)) (SMP0079409); Cardiolipin Biosynthesis CL(18:1(9Z)/22:5(7Z,10Z,13Z,16Z,19Z)/22:5(4Z,7Z,10Z,13Z,16Z)/16:0) (SMP0079410); Cardiolipin Biosynthesis CL(18:1(9Z)/22:5(7Z,10Z,13Z,16Z,19Z)/22:5(4Z,7Z,10Z,13Z,16Z)/16:1(9Z)) (SMP0079411); Cardiolipin Biosynthesis CL(18:1(9Z)/22:5(7Z,10Z,13Z,16Z,19Z)/22:5(4Z,7Z,10Z,13Z,16Z)/18:0) (SMP0079412); Cardiolipin Biosynthesis CL(18:1(9Z)/22:5(7Z,10Z,13Z,16Z,19Z)/22:5(4Z,7Z,10Z,13Z,16Z)/18:1(11Z)) (SMP0079413); Cardiolipin Biosynthesis CL(18:1(9Z)/22:5(7Z,10Z,13Z,16Z,19Z)/22:5(4Z,7Z,10Z,13Z,16Z)/18:1(9Z)) (SMP0079414); Cardiolipin Biosynthesis CL(18:1(9Z)/22:5(7Z,10Z,13Z,16Z,19Z)/22:5(4Z,7Z,10Z,13Z,16Z)/18:2(9Z,12Z)) (SMP0079415); Cardiolipin Biosynthesis CL(18:1(9Z)/22:5(7Z,10Z,13Z,16Z,19Z)/22:5(4Z,7Z,10Z,13Z,16Z)/20:4(5Z,8Z,11Z,14Z)) (SMP0079416); Cardiolipin Biosynthesis CL(18:1(9Z)/22:5(7Z,10Z,13Z,16Z,19Z)/22:5(4Z,7Z,10Z,13Z,16Z)/22:5(4Z,7Z,10Z,13Z,16Z)) (SMP0079417); Cardiolipin Biosynthesis CL(18:1(9Z)/22:5(7Z,10Z,13Z,16Z,19Z)/22:5(4Z,7Z,10Z,13Z,16Z)/22:5(7Z,10Z,13Z,16Z,19Z)) (SMP0079418); Cardiolipin Biosynthesis CL(18:1(9Z)/22:5(7Z,10Z,13Z,16Z,19Z)/22:5(4Z,7Z,10Z,13Z,16Z)/22:6(4Z,7Z,10Z,13Z,16Z,19Z)) (SMP0079419); Cardiolipin Biosynthesis CL(18:1(9Z)/22:5(7Z,10Z,13Z,16Z,19Z)/22:5(7Z,10Z,13Z,16Z,19Z)/16:0) (SMP0079420); Cardiolipin Biosynthesis CL(18:1(9Z)/22:5(7Z,10Z,13Z,16Z,19Z)/22:5(7Z,10Z,13Z,16Z,19Z)/16:1(9Z)) (SMP0079421); Cardiolipin Biosynthesis CL(18:1(9Z)/22:5(7Z,10Z,13Z,16Z,19Z)/22:5(7Z,10Z,13Z,16Z,19Z)/18:0) (SMP0079422); Cardiolipin Biosynthesis CL(18:1(9Z)/22:5(7Z,10Z,13Z,16Z,19Z)/22:5(7Z,10Z,13Z,16Z,19Z)/18:1(11Z)) (SMP0079423); Cardiolipin Biosynthesis CL(18:1(9Z)/22:5(7Z,10Z,13Z,16Z,19Z)/22:5(7Z,10Z,13Z,16Z,19Z)/18:1(9Z)) (SMP0079424); Cardiolipin Biosynthesis CL(18:1(9Z)/22:5(7Z,10Z,13Z,16Z,19Z)/22:5(7Z,10Z,13Z,16Z,19Z)/18:2(9Z,12Z)) (SMP0079425); Cardiolipin Biosynthesis CL(18:1(9Z)/22:5(7Z,10Z,13Z,16Z,19Z)/22:5(7Z,10Z,13Z,16Z,19Z)/20:4(5Z,8Z,11Z,14Z)) (SMP0079426); Cardiolipin Biosynthesis CL(18:1(9Z)/22:5(7Z,10Z,13Z,16Z,19Z)/22:5(7Z,10Z,13Z,16Z,19Z)/22:5(4Z,7Z,10Z,13Z,16Z)) (SMP0079427); Cardiolipin Biosynthesis CL(18:1(9Z)/22:5(7Z,10Z,13Z,16Z,19Z)/22:5(7Z,10Z,13Z,16Z,19Z)/22:5(7Z,10Z,13Z,16Z,19Z)) (SMP0079428); Cardiolipin Biosynthesis CL(18:1(9Z)/22:5(7Z,10Z,13Z,16Z,19Z)/22:5(7Z,10Z,13Z,16Z,19Z)/22:6(4Z,7Z,10Z,13Z,16Z,19Z)) (SMP0079429); Cardiolipin Biosynthesis CL(18:1(9Z)/22:5(7Z,10Z,13Z,16Z,19Z)/22:6(4Z,7Z,10Z,13Z,16Z,19Z)/18:1(11Z)) (SMP0079430); Cardiolipin Biosynthesis CL(18:1(9Z)/22:5(7Z,10Z,13Z,16Z,19Z)/22:6(4Z,7Z,10Z,13Z,16Z,19Z)/18:1(9Z)) (SMP0079431); Cardiolipin Biosynthesis CL(18:1(9Z)/22:5(7Z,10Z,13Z,16Z,19Z)/22:6(4Z,7Z,10Z,13Z,16Z,19Z)/22:5(4Z,7Z,10Z,13Z,16Z)) (SMP0079432); Cardiolipin Biosynthesis CL(18:1(9Z)/22:5(7Z,10Z,13Z,16Z,19Z)/22:6(4Z,7Z,10Z,13Z,16Z,19Z)/22:5(7Z,10Z,13Z,16Z,19Z)) (SMP0079433); Cardiolipin Biosynthesis CL(18:1(9Z)/22:5(7Z,10Z,13Z,16Z,19Z)/22:6(4Z,7Z,10Z,13Z,16Z,19Z)/22:6(4Z,7Z,10Z,13Z,16Z,19Z)) (SMP0079434); Cardiolipin Biosynthesis CL(18:1(9Z)/22:6(4Z,7Z,10Z,13Z,16Z,19Z)/18:1(9Z)/22:6(4Z,7Z,10Z,13Z,16Z,19Z)) (SMP0079435); Cardiolipin Biosynthesis CL(18:1(9Z)/22:6(4Z,7Z,10Z,13Z,16Z,19Z)/18:2(9Z,12Z)/18:1(11Z)) (SMP0079436); Cardiolipin Biosynthesis CL(18:1(9Z)/22:6(4Z,7Z,10Z,13Z,16Z,19Z)/18:2(9Z,12Z)/18:1(9Z)) (SMP0079437); Cardiolipin Biosynthesis CL(18:1(9Z)/22:6(4Z,7Z,10Z,13Z,16Z,19Z)/18:2(9Z,12Z)/18:2(9Z,12Z)) (SMP0079438); Cardiolipin Biosynthesis CL(18:1(9Z)/22:6(4Z,7Z,10Z,13Z,16Z,19Z)/18:2(9Z,12Z)/22:6(4Z,7Z,10Z,13Z,16Z,19Z)) (SMP0079439); Cardiolipin Biosynthesis CL(18:1(9Z)/22:6(4Z,7Z,10Z,13Z,16Z,19Z)/20:4(5Z,8Z,11Z,14Z)/18:1(11Z)) (SMP0079440); Cardiolipin Biosynthesis CL(18:1(9Z)/22:6(4Z,7Z,10Z,13Z,16Z,19Z)/20:4(5Z,8Z,11Z,14Z)/18:1(9Z)) (SMP0079441); Cardiolipin Biosynthesis CL(18:1(9Z)/22:6(4Z,7Z,10Z,13Z,16Z,19Z)/20:4(5Z,8Z,11Z,14Z)/20:4(5Z,8Z,11Z,14Z)) (SMP0079442); Cardiolipin Biosynthesis CL(18:1(9Z)/22:6(4Z,7Z,10Z,13Z,16Z,19Z)/20:4(5Z,8Z,11Z,14Z)/22:6(4Z,7Z,10Z,13Z,16Z,19Z)) (SMP0079443); Cardiolipin Biosynthesis CL(18:1(9Z)/22:6(4Z,7Z,10Z,13Z,16Z,19Z)/22:5(4Z,7Z,10Z,13Z,16Z)/18:1(11Z)) (SMP0079444); Cardiolipin Biosynthesis CL(18:1(9Z)/22:6(4Z,7Z,10Z,13Z,16Z,19Z)/22:5(4Z,7Z,10Z,13Z,16Z)/18:1(9Z)) (SMP0079445); Cardiolipin Biosynthesis CL(18:1(9Z)/22:6(4Z,7Z,10Z,13Z,16Z,19Z)/22:5(4Z,7Z,10Z,13Z,16Z)/22:5(4Z,7Z,10Z,13Z,16Z)) (SMP0079446); Cardiolipin Biosynthesis CL(18:1(9Z)/22:6(4Z,7Z,10Z,13Z,16Z,19Z)/22:5(4Z,7Z,10Z,13Z,16Z)/22:5(7Z,10Z,13Z,16Z,19Z)) (SMP0079447); Cardiolipin Biosynthesis CL(18:1(9Z)/22:6(4Z,7Z,10Z,13Z,16Z,19Z)/22:5(4Z,7Z,10Z,13Z,16Z)/22:6(4Z,7Z,10Z,13Z,16Z,19Z)) (SMP0079448); Cardiolipin Biosynthesis CL(18:1(9Z)/22:6(4Z,7Z,10Z,13Z,16Z,19Z)/22:5(7Z,10Z,13Z,16Z,19Z)/18:1(11Z)) (SMP0079449); Cardiolipin Biosynthesis CL(18:1(9Z)/22:6(4Z,7Z,10Z,13Z,16Z,19Z)/22:5(7Z,10Z,13Z,16Z,19Z)/18:1(9Z)) (SMP0079450); Cardiolipin Biosynthesis CL(18:1(9Z)/22:6(4Z,7Z,10Z,13Z,16Z,19Z)/22:5(7Z,10Z,13Z,16Z,19Z)/22:5(4Z,7Z,10Z,13Z,16Z)) (SMP0079451); Cardiolipin Biosynthesis CL(18:1(9Z)/22:6(4Z,7Z,10Z,13Z,16Z,19Z)/22:5(7Z,10Z,13Z,16Z,19Z)/22:5(7Z,10Z,13Z,16Z,19Z)) (SMP0079452); Cardiolipin Biosynthesis CL(18:1(9Z)/22:6(4Z,7Z,10Z,13Z,16Z,19Z)/22:5(7Z,10Z,13Z,16Z,19Z)/22:6(4Z,7Z,10Z,13Z,16Z,19Z)) (SMP0079453); Cardiolipin Biosynthesis CL(18:1(9Z)/22:6(4Z,7Z,10Z,13Z,16Z,19Z)/22:6(4Z,7Z,10Z,13Z,16Z,19Z)/16:0) (SMP0079454); Cardiolipin Biosynthesis CL(18:1(9Z)/22:6(4Z,7Z,10Z,13Z,16Z,19Z)/22:6(4Z,7Z,10Z,13Z,16Z,19Z)/16:1(9Z)) (SMP0079455); Cardiolipin Biosynthesis CL(18:1(9Z)/22:6(4Z,7Z,10Z,13Z,16Z,19Z)/22:6(4Z,7Z,10Z,13Z,16Z,19Z)/18:0) (SMP0079456); Cardiolipin Biosynthesis CL(18:1(9Z)/22:6(4Z,7Z,10Z,13Z,16Z,19Z)/22:6(4Z,7Z,10Z,13Z,16Z,19Z)/18:1(11Z)) (SMP0079457); Cardiolipin Biosynthesis CL(18:1(9Z)/22:6(4Z,7Z,10Z,13Z,16Z,19Z)/22:6(4Z,7Z,10Z,13Z,16Z,19Z)/18:1(9Z)) (SMP0079458); Cardiolipin Biosynthesis CL(18:1(9Z)/22:6(4Z,7Z,10Z,13Z,16Z,19Z)/22:6(4Z,7Z,10Z,13Z,16Z,19Z)/18:2(9Z,12Z)) (SMP0079459); Cardiolipin Biosynthesis CL(18:1(9Z)/22:6(4Z,7Z,10Z,13Z,16Z,19Z)/22:6(4Z,7Z,10Z,13Z,16Z,19Z)/20:4(5Z,8Z,11Z,14Z)) (SMP0079460); Cardiolipin Biosynthesis CL(18:1(9Z)/22:6(4Z,7Z,10Z,13Z,16Z,19Z)/22:6(4Z,7Z,10Z,13Z,16Z,19Z)/22:5(4Z,7Z,10Z,13Z,16Z)) (SMP0079461); Cardiolipin Biosynthesis CL(18:1(9Z)/22:6(4Z,7Z,10Z,13Z,16Z,19Z)/22:6(4Z,7Z,10Z,13Z,16Z,19Z)/22:5(7Z,10Z,13Z,16Z,19Z)) (SMP0079462); Cardiolipin Biosynthesis CL(18:1(9Z)/22:6(4Z,7Z,10Z,13Z,16Z,19Z)/22:6(4Z,7Z,10Z,13Z,16Z,19Z)/22:6(4Z,7Z,10Z,13Z,16Z,19Z)) (SMP0079463); Cardiolipin Biosynthesis CL(18:2(9Z,12Z)/16:0/18:2(9Z,12Z)/16:0) (SMP0079464); Cardiolipin Biosynthesis CL(18:2(9Z,12Z)/16:0/18:2(9Z,12Z)/16:1(9Z)) (SMP0079465); Cardiolipin Biosynthesis CL(18:2(9Z,12Z)/16:0/18:2(9Z,12Z)/18:0) (SMP0079466); Cardiolipin Biosynthesis CL(18:2(9Z,12Z)/16:0/18:2(9Z,12Z)/18:1(11Z)) (SMP0079467); Cardiolipin Biosynthesis CL(18:2(9Z,12Z)/16:0/18:2(9Z,12Z)/18:1(9Z)) (SMP0079468); Cardiolipin Biosynthesis CL(18:2(9Z,12Z)/16:0/18:2(9Z,12Z)/18:2(9Z,12Z)) (SMP0079469); Cardiolipin Biosynthesis CL(18:2(9Z,12Z)/16:0/18:2(9Z,12Z)/20:4(5Z,8Z,11Z,14Z)) (SMP0079470); Cardiolipin Biosynthesis CL(18:2(9Z,12Z)/16:0/18:2(9Z,12Z)/22:5(4Z,7Z,10Z,13Z,16Z)) (SMP0079471)

Protein: Phosphatidate cytidylyltransferase 2 (gene CDS2, UniProt A0JNC1, BMDBP00079) (part 10 of 16)